MNXR156464: Exchange of L-2-Aminoadipate

Reaction: L-2-aminoadipate [side 1] = L-2-aminoadipate [side 2]
Mass and charge balanced. Transport between compartments.
Compounds:
- L-2-aminoadipate (MNXM1368894; chebi:58672), C6H10NO4, charge -1, SMILES [NH3+][C@@H](CCCC(=O)[O-])C(=O)[O-]

The same reaction in each source database:
- BiGG EX_L2aadp_e (Exchange of L-2-Aminoadipate): L 2 Aminoadipate C6H10NO4 [model boundary] = L 2 Aminoadipate C6H10NO4 [extracellular]
- BiGG L2AADPtr (Transport of L-2-Aminoadipate): L 2 Aminoadipate C6H10NO4 [cytosol] = L 2 Aminoadipate C6H10NO4 [extracellular]
- VMH L2AADPtr: L-2-aminoadipate(1-) [extracellular] => L-2-aminoadipate(1-) [cytosol]
